1-deoxy-D-xylulose 5-phosphate biosynthesis in Pseudoalteromonas atlantica (strain T6c / ATCC BAA-1087)

Class: Metabolic intermediate biosynthesis

Sub-pathway: 1-deoxy-D-xylulose 5-phosphate from D-glyceraldehyde 3-phosphate and pyruvate
Step 1 of 1: 1-deoxy-D-xylulose-5-phosphate synthase, gene dxs (Patl_1319), UniProt Q15W93, EC 2.2.1.7
  D-glyceraldehyde 3-phosphate + pyruvate + H(+) = 1-deoxy-D-xylulose 5-phosphate + CO2 [RHEA:12605]
  Cofactors: Mg(2+), thiamine diphosphate
  Evidence for the pathway: by sequence model
